Impairment of T Cell Function in Parasitic Infections
Impairment of T Cell Function in Parasitic Infections. Vasco Rodrigues, et al. PLoS Negl Trop Dis. 2014 Feb;8(2):e2567. PMC3923671, F1

T cell contraction after resolution of an immune response is usually accomplished through a combination of mitochondria- and death receptor–dependent mechanisms. As a result of T cell expansion, survival factors as IL-2 become scarce, and signalling through survival pathways, like the phosphoinositide 3-kinase (PI3-K)/Akt pathway, ceases, allowing FoxO3-dependent Bim induction. Bim promotes mitochondrial outer membrane permeabilization (MOMP) by relieving the inhibitory effect that antiapoptotic Bcl-2 and Bcl-xL exert on proapoptotic Bax and Bak. MOMP results in cytochrome-c release from the mitochondria, enabling activation of a supramolecular complex, the apoptosome that activates caspase-3. By processing numerous cellular substrates, activated caspase-3 ensures completion of the execution phase of apoptosis. T cell activation also induces Fas ligand expression in T cells, which, by engaging the death receptor Fas, enables caspase-8 activation at the death-inducing signalling complex (DISC). Caspase-8 then activates caspase-3. If the levels of caspase-8–activated caspase-3 are not sufficient to undertake apoptotic cell death, a mitochondrial amplification loop may occur through caspase-8–mediated Bid cleavage. This generates tBid, a proapoptotic Bcl-2 family member that promotes MOMP by activating Bax and Bak.

Text mining of the figure suggests these Homo sapiens genes: FAS, BAX, BID
